Left side:
- a ribonucleoside 5'-phosphate [nucleoside 5'-monophosphate(2−)]: CHEBI:58043; formula C5H8O7PR, charge -2; SMILES [1*][C@@H]1O[C@H](COP(=O)([O-])[O-])[C@@H](O)[C@H]1O
- GTP [GTP(4−)]: CHEBI:37565; formula C10H12N5O14P3, charge -4; SMILES Nc1nc2c(ncn2[C@@H]2O[C@H](COP(=O)([O-])OP(=O)([O-])OP(=O)([O-])[O-])[C@@H](O)[C@H]2O)c(=O)[nH]1
Right side:
- a ribonucleoside 5'-diphosphate [nucleoside 5'-diphosphate(3−)]: CHEBI:57930; formula C5H8O10P2R, charge -3; SMILES *[C@@H]1O[C@H](COP(=O)([O-])OP(=O)([O-])[O-])[C@@H](O)[C@H]1O
- GDP [GDP(3−)]: CHEBI:58189; formula C10H12N5O11P2, charge -3; SMILES Nc1nc2c(ncn2[C@@H]2O[C@H](COP(=O)([O-])OP(=O)([O-])[O-])[C@@H](O)[C@H]2O)c(=O)[nH]1
Reaction SMILES (left to right): [1*][C@@H]1O[C@H](COP(=O)([O-])[O-])[C@@H](O)[C@H]1O.NC1=NC2=C(N=CN2[C@@H]2O[C@H](COP(=O)([O-])OP(=O)([O-])OP(=O)([O-])[O-])[C@@H](O)[C@H]2O)C(=O)N1>>*[C@@H]1O[C@H](COP(=O)([O-])OP(=O)([O-])[O-])[C@@H](O)[C@H]1O.NC1=NC2=C(N=CN2[C@@H]2O[C@H](COP(=O)([O-])OP(=O)([O-])[O-])[C@@H](O)[C@H]2O)C(=O)N1
Status: approved, chemically balanced.

Literature: PMID:23416111

These participants make up RHEA:79887: a ribonucleoside 5'-phosphate + GTP = a ribonucleoside 5'-diphosphate + GDP
General form of 2 reaction(s):
- GTP + AMP = GDP + ADP (RHEA:29863)
- GTP + CMP = CDP + GDP (RHEA:79855)
